Pathway: C21-steroid hormone metabolism
Organism: Macaca fascicularis (Crab-eating macaque) (Cynomolgus monkey)

Class: Lipid metabolism

Member: Cholesterol side-chain cleavage enzyme, mitochondrial, gene CYP11A1, UniProt Q2XV99, EC 1.14.15.6
  6 reduced [adrenodoxin] + cholesterol + 3 O2 + 6 H(+) => 4-methylpentanal + pregnenolone + 6 oxidized [adrenodoxin] + 4 H2O [RHEA:35739]
  2 reduced [adrenodoxin] + cholesterol + O2 + 2 H(+) => (22R)-hydroxycholesterol + 2 oxidized [adrenodoxin] + H2O [RHEA:34335]
  (22R)-hydroxycholesterol + 2 reduced [adrenodoxin] + O2 + 2 H(+) => (20R,22R)-20,22-dihydroxycholesterol + 2 oxidized [adrenodoxin] + H2O [RHEA:34339]
  (20R,22R)-20,22-dihydroxycholesterol + 2 reduced [adrenodoxin] + O2 + 2 H(+) => 4-methylpentanal + pregnenolone + 2 oxidized [adrenodoxin] + 2 H2O [RHEA:34343]
  Cofactors: heme
  Location: Mitochondrion inner membrane; Peripheral membrane protein
  Function: A cytochrome P450 monooxygenase that catalyzes the side-chain hydroxylation and cleavage of cholesterol to pregnenolone, the precursor of most steroid hormones. Catalyzes three sequential oxidation reactions of cholesterol, namely the hydroxylation at C22 followed with the hydroxylation at C20 to yield 20R,22R-hydroxycholesterol that is further cleaved between C20 and C22 to yield the C21-steroid pregnenolone and 4-methylpentanal. Mechanistically, uses molecular oxygen inserting one oxygen atom into a substrate and reducing the second into a water molecule. Two electrons are provided by NADPH via a two-protein mitochondrial transfer system comprising flavoprotein FDXR (adrenodoxin/ferredoxin reductase) and nonheme iron-sulfur protein FDX1 or FDX2 (adrenodoxin/ferredoxin).
  Evidence for the pathway: by similarity
